O(6)-benzylguanine
Mus musculus, Comparative Toxicogenomics Database, MeSH C064976

O(6)-benzylguanine analog affects the metabolism of protein:
- Mgmt (PMID 18783719)

O(6)-benzylguanine results in decreased activity of protein:
- Mgmt (PMID 10753191)

Interactions in context:
- [Temozolomide co-treated with O(6)-benzylguanine] results in increased expression of BAX protein (PMID 20980775)
- TRP53 protein affects the reaction [[Temozolomide co-treated with O(6)-benzylguanine] results in increased expression of BAX protein] (PMID 20980775)
- [Temozolomide co-treated with O(6)-benzylguanine] results in decreased expression of BCL2 protein (PMID 20980775)
- TRP53 protein mutant form inhibits the reaction [[Temozolomide co-treated with O(6)-benzylguanine] results in decreased expression of BCL2 protein] (PMID 20980775)
- [Temozolomide co-treated with O(6)-benzylguanine] results in increased expression of CDKN1A protein (PMID 20980775)
- TRP53 protein affects the reaction [[Temozolomide co-treated with O(6)-benzylguanine] results in increased expression of CDKN1A protein] (PMID 20980775)
- [Temozolomide co-treated with O(6)-benzylguanine] results in decreased expression of CDKN1B protein (PMID 20980775)
- MGMT protein mutant form results in decreased susceptibility to [Carmustine co-treated with O(6)-benzylguanine] (PMID 14707273)
- MGMT protein mutant form results in decreased susceptibility to O(6)-benzylguanine (PMID 12842427)
- MGMT protein results in decreased susceptibility to [Carmustine co-treated with O(6)-benzylguanine] (PMID 19415780)
- [O(6)-benzylguanine results in decreased activity of MGMT protein] which affects the susceptibility to Carmustine (PMID 19844954)
- TRP53 protein results in increased susceptibility to [Temozolomide co-treated with O(6)-benzylguanine] (PMID 20980775)

Effects on cell and tissue processes:
- O(6)-benzylguanine inhibits the reaction [Dacarbazine results in increased apoptotic process], in Intestine, Small, Epithelium (PMID 10753191)
